MNXR173859: 9beta-pimara-7,15-dien-19-al,NADPH:oxygen 19-oxidoreductase

Reaction: 9beta-pimara-7,15-dien-19-al + O2 + NADPH = 9beta-pimara-7,15-dien-19-oate + NADP(+) + H2O
Mass and charge balanced.
EC numbers: 1.14.13.144 (Transferred entry: 1.14.14.111)

The same reaction in each source database:
- ModelSEED rxn16705 (9beta-pimara-7,15-dien-19-al,NADPH:oxygen 19-oxidoreductase; (-)-9beta-pimara-7,15-dien-19-al monooxygenase; R09864): NADPH + O2 + 9beta-Pimara-7,15-dien-19-al = H2O + NADP + 9beta-Pimara-7,15-dien-19-oate
